LldR regulon
Azotobacter vinelandii AvOP, RegPrecise 3

Biological process: Lactate utilization
Effector: L-lactate
Regulator family: GntR/Others
Regulator locus tag: Avin_43060
Regulog: LldR - Pseudomonadaceae
Regulator type: Transcription factor
Regulation mode: repressor
Size: 6 genes in 2 operons
Method: comparative genomics reconstruction; positions are relative to the first gene's start codon

Regulated operons:
- lldR. Sites: AATTGGTAATACCAATT at -222 (score 6.3); AACTGGTCAAGCCAGTA at -42 (score 4.1). Genes: lldR (Avin_43060): Lactate-responsive regulator LldR in Enterobacteria, GntR family.
- lldP-lldE-lldF-lldG-dld. Sites: TACTGGCTTGACCAGTT at -329 (score 4); AATTGGTATTACCAATT at -149 (score 6.4). Genes: lldP (Avin_43070): L-lactate permease; lldE (Avin_43080): L-lactate dehydrogenase, Fe-S oxidoreductase subunit LldE; lldF (Avin_43090): L-lactate dehydrogenase, iron-sulfur cluster-binding subunit LldF; lldG (Avin_43100): L-lactate dehydrogenase, subunit LldG; dld (Avin_43110): D-Lactate dehydrogenase (EC 1.1.2.5).
